Organism: Homo sapiens
Location: Secreted; extracellular space
General function: Involved in cell adhesion
Specific function: Factor VIII, along with calcium and phospholipid, acts as a cofactor for factor IXa when it converts factor X to the activated form, factor Xa
Domains: Cu-oxidase (PF00394), Cu-oxidase_2 (PF07731), Cu-oxidase_3 (PF07732), F5_F8_type_C (PF00754)

Associated metabolites
Calcium

Pathways
Acenocoumarol Action Pathway (SMP00269); Alteplase Action Pathway (SMP00280); Aminocaproic Acid Action Pathway (SMP00286); Anistreplase Action Pathway (SMP00281); Aprotinin Action Pathway (SMP00288); Ardeparin Action Pathway (SMP00275); Argatroban Action Pathway (SMP00276); Bivalirudin Action Pathway (SMP00277); Coagulation (SMP00586); Dicoumarol Action Pathway (SMP00656); Dicumarol Action Pathway (SMP00270); Enoxaparin Action Pathway (SMP00272); Fondaparinux Action Pathway (SMP00273); Heparin Action Pathway (SMP00274); Lepirudin Action Pathway (SMP00278); Phenindione Action Pathway (SMP00655); Phenprocoumon Action Pathway (SMP00271); Reteplase Action Pathway (SMP00285); Streptokinase Action Pathway (SMP00282); Tenecteplase Action Pathway (SMP00283); Tranexamic Acid Action Pathway (SMP00287); Urokinase Action Pathway (SMP00284); Warfarin Action Pathway (SMP00268); Ximelagatran Action Pathway (SMP00279)

Gene Ontology
Function: cation binding; ion binding; metal ion binding; binding; catalytic activity; transition metal ion binding; copper ion binding; oxidoreductase activity
Process: oxidation reduction; cellular process; cell adhesion; metabolic process

References
PMID 15772651, PMID 16335952, PMID 3935400, PMID 6438526, PMID 6438528, PMID 1303178, PMID 10368977, PMID 1898735, PMID 1554716, PMID 9218428, PMID 7613471, PMID 7893714, PMID 1902642, PMID 2491949, PMID 7728145, PMID 3012775, PMID 3122181, PMID 2833855, PMID 2835904, PMID 2499363, PMID 2506948, PMID 2510835, PMID 2495245, PMID 2498882, PMID 2104766, PMID 2105106, PMID 1973901, PMID 2105906, PMID 2106480, PMID 2107542, PMID 1908817, PMID 1908096, PMID 1924291, PMID 1851341, PMID 1356412, PMID 1639429, PMID 1349567, PMID 1301194, PMID 1301932, PMID 1301960, PMID 8449505, PMID 8322269, PMID 7579394, PMID 7794769, PMID 7759074, PMID 8644728, PMID 8639447, PMID 8759905, PMID 9029040, PMID 9326186, PMID 9341862, PMID 9886318, PMID 9450898, PMID 10215414, PMID 9603440, PMID 9452104, PMID 9792405, PMID 9829908, PMID 9569180, PMID 9569189, PMID 10554831, PMID 10338101, PMID 10408784, PMID 10404764, PMID 10910910, PMID 10910913, PMID 10691849, PMID 10886198, PMID 10800171, PMID 10896236, PMID 10612839, PMID 11410838, PMID 11298607, PMID 11442643, PMID 11442647, PMID 11554935, PMID 11748850, PMID 11341489, PMID 12351418, PMID 12406074, PMID 12199686, PMID 11857744, PMID 12203998, PMID 12325022, PMID 11858487, PMID 12195713, PMID 12930394, PMID 12871415, PMID 12614369, PMID 15682412, PMID 15810915, PMID 16805874

Protein: Coagulation factor VIII (gene F8, UniProt P00451, HMDBP01727); also called AHF, Antihemophilic factor, Factor VIII B chain, Factor VIIIa heavy chain, 200 kDa isoform, Factor VIIIa heavy chain, 92 kDa isoform, Factor VIIIa light chain, Procoagulant component